Organism: Bos taurus
Type: enzyme
General function: Energy production and conversion
Specific function: Core subunit of the mitochondrial membrane respiratory chain NADH dehydrogenase (Complex I) that is believed to belong to the minimal assembly required for catalysis. Complex I functions in the transfer of electrons from NADH to the respiratory chain. The immediate electron acceptor for the enzyme is believed to be ubiquinone.

## Associated metabolites
NAD; Ubiquinol; QH2; NADH; Ubiquinone; Ubiquinol-6

Protein: NADH dehydrogenase subunit 4 (gene ND4, UniProt C5IX62, BMDBP00307)